Receptor: PCDHA1
Organism: Homo sapiens
Protein name: Protocadherin alpha-1

Ligands in cell-cell communication lists:
PCDHA1 (Protocadherin alpha-1): listed by CellChatDB v2; PCDH signalling; cell-cell contact; PMID 35253643, 32694982
PCDHGB1 (Protocadherin gamma-B1): listed by NicheNet v1; predicted